ADGRG3 (G protein-coupled receptor 97)
Signalling relations curated in SPIKE. Organism: Homo sapiens.

Member of: Adhesion GPCRs (family)